MNXR144404: N-acetylglucosaminyldiphosphoundecaprenol N-acetyl-beta-D-mannosaminyltransferase

Reaction: UDP-N-acetyl-alpha-D-mannosamine (MNXM1101258) + N-Acetyl-D-glucosaminyldiphospho-(6Z)-2,6-dimethyl-2,6-nonadiene (MNXM168455) = UDP (MNXM1102128) + N-Acetyl-beta-D-mannosaminyl-1,4-N-acetyl-D-glucosaminyldiphospho-(6Z)-2,6-dimethyl-2,6-nonadiene (MNXM168448)
Not balanced or not checked.
Compounds:
- UDP-N-acetyl-alpha-D-mannosamine (MNXM1101258; chebi:68623), C17H25N3O17P2, charge -2, SMILES CC(=O)N[C@@H]1[C@@H](OP(=O)([O-])OP(=O)([O-])OC[C@H]2O[C@@H](N3C=CC(=O)NC3=O)[C@H](O)[C@@H]2O)O[C@H](CO)[C@@H](O)[C@@H]1O
- N-Acetyl-D-glucosaminyldiphospho-(6Z)-2,6-dimethyl-2,6-nonadiene (MNXM168455; sabiorkM:28919)
- UDP (MNXM1102128; chebi:58223), C9H11N2O12P2, charge -3, SMILES O=C1C=CN([C@@H]2O[C@H](COP(=O)([O-])OP(=O)([O-])[O-])[C@@H](O)[C@H]2O)C(=O)N1
- N-Acetyl-beta-D-mannosaminyl-1,4-N-acetyl-D-glucosaminyldiphospho-(6Z)-2,6-dimethyl-2,6-nonadiene (MNXM168448; sabiorkM:28918)
EC numbers: 2.4.1.187 (N-acetylglucosaminyldiphosphoundecaprenol N-acetyl-beta-D-mannosaminyltransferase)

The same reaction in each source database:
- SABIO-RK 13521: UDP-N-acetyl-D-mannosamine + N-Acetyl-D-glucosaminyldiphospho-(6Z)-2,6-dimethyl-2,6-nonadiene = UDP + N-Acetyl-beta-D-mannosaminyl-1,4-N-acetyl-D-glucosaminyldiphospho-(6Z)-2,6-dimethyl-2,6-nonadiene
